Ppp4c: innate immunity interactions
Curated in InnateDB. Organism: Mus musculus.

Ppp4c interacts with Tbk1 (physical association). anti bait coimmunoprecipitation, macrophage, ascites, PMID 26363053